# 3,6-Anhydroglucose
KEGG compound C06478
Also called: 3,6-Anhydro-D-glucose

Properties
- Formula: C6H10O5
- Exact mass: 162.0528
- Mol weight: 162.14

Classification
- Compounds with biological roles > Carbohydrates > Monosaccharides > Aldoses

Cross-references
- CAS: 7625-23-2
- PubChem: 8710
- ChEBI: 27550
- NIKKAJI: J81.425C
